Target: DGKZ
Organism: Homo sapiens
Identifier: Q13574
Protein name: Diacylglycerol kinase zeta

Regulation collected from pathway and interaction resources:
- PRKCA (Protein kinase C alpha type) activates DGKZ [HPRD, PhosphoPoint, PhosphoSite, SIGNOR, Wang, iPTMnet; PMID 12890670, 9716136]
- RBL2 (Retinoblastoma-like protein 2) activates DGKZ [HPRD, SPIKE, Wang; PMID 16286473, 17145710]
- SNTG1 (Gamma-1-syntrophin) acts on DGKZ [HPRD, PDZBase; PMID 11352924, 11163757]
- SRC (Proto-oncogene tyrosine-protein kinase Src) acts on DGKZ [HPRD, PhosphoPoint; PMID 14707140]
- Phosphorylation at Ser232 by PRKCA [KEA; PMID 9716136]
- Phosphorylation at Ser266 by PRKCA [KEA; PMID 9716136]
- Phosphorylation at Ser282 by PRKCA [KEA; PMID 9716136]
- Phosphorylation at Ser454 by PRKCA [HPRD, KEA; PMID 9716136]
- Binding partners, no direction known: HRAS [HPRD, InnateDB; PMID 11257115]; POLR2M [HPRD, SPIKE; PMID 16169070]; POLR2M [HPRD, SPIKE; PMID 16169070]; RASGRP1 [HPRD, InnateDB; PMID 11257115]; RB1 [HPRD, SPIKE; PMID 16286473, 17145710]; RBL1 [HPRD, SPIKE; PMID 16286473, 17145710]; SAT1 [HPRD, SPIKE; PMID 16169070]

Intercellular roles and location: intracellular, plasma membrane